WSB1: pathway-derived functional interactions
Reactome functional interaction network. Organism: Homo sapiens.

- WSB1 acts on [catalysis, same complex, shared input] UBE2A.
- WSB1 acts on and is acted on by [catalysis, same complex, shared input] RPS27A, UBA52, UBB, UBC.
- WSB1 acts on and is acted on by [catalysis, shared input] BTRC, CCNF, CUL1, DTX3L, FBXL12, FBXL13, FBXL14, FBXL15, FBXL16, FBXL18, FBXL19, FBXL20, FBXL21P, FBXL22, FBXL3, FBXL4, FBXL5, FBXL7, FBXL8, FBXO10, FBXO11, FBXO15, FBXO17, FBXO2, FBXO21, FBXO22, FBXO27, FBXO30, FBXO31, FBXO32, FBXO4, FBXO40, FBXO41, FBXO44, FBXO6, FBXO7, FBXO9, FBXW10, FBXW11, FBXW12, FBXW2, FBXW4, FBXW5, FBXW7, FBXW8, FBXW9, HECTD2, HERC5, HERC6, HUWE1, LMO7, LONRF1, MIB2, MYLIP, NEDD4L, RBBP6, RBCK1, RBX1, RLIM, RNF114, RNF115, RNF144B, RNF19A, RNF19B, RNF213, RNF217, SIAH1, SIAH2, SKP1, SKP2, SMURF2, SPSB1, TRIM21, TRIM36, TRIM69, TRIP12, UBR2, UNKL, ZNRF1, ZNRF2.
- WSB1 is acted on by [catalysis] COPS2, COPS3, COPS4, COPS5, COPS6, COPS7A, COPS7B, COPS8, GPS1.
- WSB1 is functionally linked, without direction, to [same complex, shared input] CAND1, CCDC22, COMMD1, DCUN1D1, NEDD8, UBE2F.
- WSB1 is functionally linked, without direction, to [same complex] CUL5, ELOB, ELOC, RNF7.